Ortholog: nucleoside diphosphate kinase homolog 5
KEGG ortholog K20790
Symbol: NME5

## Diseases
* Primary ciliary dyskinesia (H00564)

## Functional classification
* KEGG Orthology (KO) > Brite Hierarchies > Protein families: signaling and cellular processes > Cilium and associated proteins
* Cilium and associated proteins > Motile cilia and associated proteins > Radial spoke

## Genes in model organisms
* Homo sapiens (human): NME5
* Mus musculus (house mouse): Nme5
* Arabidopsis thaliana (thale cress): AT1G17410
* Rattus norvegicus (rat): Nme5
* Danio rerio (zebrafish): nme5
* Oryza sativa japonica (Japanese rice): 4329701

## References
* Munier A et al. Nm23/NDP kinases in human male germ cells: role in spermiogenesis and sperm motility? Exp Cell Res 289:295-306 (2003) PMID:14499630
